Breast cancer anti-estrogen resistance protein 1 (BCAR1, UniProt P56945)

Organism: Homo sapiens
Modifications: Phosphate on BCAR1

Regulation:
FAK, PYK2, CRK, PAXILLIN activates (+) Breast cancer anti-estrogen resistance protein 1

Function:
Docking protein which plays a central coordinating role for tyrosine kinase-based signaling related to cell adhesion. Implicated in induction of cell migration. Overexpression confers antiestrogen resistance on breast cancer cells.